Caption: Anticancer effects of polydatin on lung cancer via the apoptotic pathway by increasing BAX levels, decreasing Bcl-2 levels and increasing caspase-3 levels, induction of cell cycle arrest at S phase by decreasing the cyclin D1 levels, and inhibition of the NLRP3 inflammasome by suppressing the NF-kB pathway in tumor cells. Upregulation ↑ Downregulation ↓.
Paper: Uncovering the Anticancer Potential of Polydatin: A Mechanistic Insight. Muhammad Ajmal Shah, et al. Molecules. 2022 Nov;27(21):7175. PMC9656535, F6
Pathway figure: Uncovering the Anticancer Potential of Polydatin: A Mechanistic Insight
